RTKN: pathway-derived functional interactions
Reactome functional interaction network. Organism: Homo sapiens.

RTKN is functionally linked, without direction, to [same complex, shared input] LIN7B, RHOA, RHOB, RHOC, TAX1BP3.